# solute carrier family 9B (sodium/hydrogen exchanger), member 1/2
KEGG ortholog K23994
Symbol: SLC9B1_2

[Functional classification]
KEGG Orthology (KO) > Brite Hierarchies > Protein families: signaling and cellular processes > Transporters
KEGG Orthology (KO) > Brite Hierarchies > Protein families: signaling and cellular processes > Cilium and associated proteins
Transporters > Solute carrier family (SLC) > SLC9: Na+/H+ exchanger
Cilium and associated proteins > Motile cilia and associated proteins > Sperm associated proteins

[Genes in model organisms]
Homo sapiens (human): SLC9B2, SLC9B1
Mus musculus (house mouse): Slc9b1, Slc9b2
Drosophila melanogaster (fruit fly): Nha1
Caenorhabditis elegans (nematode): slc-9B.1, F41E7.2, slc-9B.2
Rattus norvegicus (rat): Slc9b1, Slc9b2

[Cross-references]
COG: COG0025
GO: 0015385
TC: 2.A.36.2

[References]
Fuster DG et al. Characterization of the sodium/hydrogen exchanger NHA2. J Am Soc Nephrol 19:1547-56 (2008) doi:10.1681/ASN.2007111245
Ye G et al. Cloning of a novel human NHEDC1 (Na+/H+ exchanger like domain containing 1) gene expressed specifically in testis. Mol Biol Rep 33:175-80 (2006) doi:10.1007/s11033-006-0010-y
